ModelSEED biochemistry: EC 1.14.99 (part 1 of 3)

324 reactions.

omega-3 fatty acid desaturase, chloroplast (FAD7) (FADD) (rxn00037): O2 + 2 H+ + 2 6-Hydroxynicotinate => 2 CO2 + 2 2,5-Dihydroxypyridine. EC 1.14.99.-; also called (5-hydroxylating); 6-Hydroxynicotinate, hydrogen-donor:oxygen oxidoreductase; omega-3 fatty acid desaturase(FAD7) (FADD)
R_R04787_c (rxn03276): Phytofluene <=> 2 H+ + zeta-Carotene. EC 1.14.99.-; dG'0 2.0 +/- 0.5 kcal/mol (eQuilibrator); not balanced as written (CI:2)
R05492 (rxn03785): O2 + 2 H+ + DDT => cis-2,3-Dihydrodiol DDT. EC 1.14.99.-; KEGG R05492; not balanced as written (CI:-2)
R01303 (rxn05959): H2O + 4-Hydroxybenzoate + A <=> O2 + p-Hydroxybenzaldehyde + AH2. EC 1.14.99.-; KEGG R01303; not balanced as written (MI:H:-1/N:-1/R:-1|CI:1)
phytoene dehydrogenase, chloroplast / phytoene desaturase (PDS) (rxn06784): Phytofluene + H2 => Phytoene. EC 1.14.99.-; also called phytoene dehydrogenase, phytoene desaturase (PDS)
rxn06785 (rxn06785): zeta-Carotene + H2 => Phytofluene. EC 1.14.99.-
rxn07341 (rxn07341): 2 H2 + 9,9'-Di-cis-zeta-carotene => 15-cis-Phytoene. EC 1.14.99.-
R07517 (rxn07348): 1'-Hydroxy-gamma-carotene <=> 2 H+ + Myxocoxanthin. EC 1.14.99.-; dG'0 2.0 +/- 0.5 kcal/mol (eQuilibrator); KEGG R07517; not balanced as written (CI:2)
rxn07349 (rxn07349): H2 + 3,4-Dehydrolycopene => Lycopene. EC 1.14.99.-
rxn07351 (rxn07351): 2 H2 + 3,4-Dehydrorhodopin => 2 H+ + Rhodopin. EC 1.14.99.-; not balanced as written (CI:-2)
rxn07354 (rxn07354): H2 + Hydroxyspirilloxanthin => Rhodovibrin. EC 1.14.99.-
rxn07365 (rxn07365): H2 + Demethylspheroidene => Chloroxanthin. EC 1.14.99.-
naphthalene disulfonate 1,2-dioxygenase (rxn07496): O2 + 2 H+ + 1,6-Naphthalenedisulfonic acid => Sulfite + 1,2-Dihydroxynaphthalene-6-sulfonate. EC 1.14.99.-; KEGG R07682; not balanced as written (CI:-2)
naphthalene disulfonate 1,2-dioxygenase (rxn07497): O2 + 2 H+ + 2,6-Naphthalenedisulfonic acid => Sulfite + 1,2-Dihydroxynaphthalene-6-sulfonate. EC 1.14.99.-; KEGG R07683; not balanced as written (CI:-2)
naphthalene disulfonate 1,2-dioxygenase (rxn07512): O2 + 2 H+ + Naphthalene-1-sulfonate => Sulfite + 1,2-Naphthalenediol. EC 1.14.99.-; KEGG R07698; not balanced as written (CI:-2)
naphthalene disulfonate 1,2-dioxygenase (rxn07513): O2 + 2 H+ + Naphthalene-2-sulfonate => Sulfite + 1,2-Naphthalenediol. EC 1.14.99.-; KEGG R07699; not balanced as written (CI:-2)
naphthalene disulfonate 1,2-dioxygenase (rxn12014): O2 + AH2 + 2,6-Naphthalenedisulfonic acid <=> Sulfite + A + 1,2-Dihydroxynaphthalene-6-sulfonate. EC 1.14.99.-; not balanced as written (MI:H:2/N:1/R:1)
6-hydroxynicotinate,hydrogen-donor:oxygen oxidoreductase (3-hydroxylating, decarboxylating) (rxn14006): O2 + 6-Hydroxynicotinate + AH2 <=> H2O + CO2 + 2,5-Dihydroxypyridine + A. EC 1.14.99.-; KEGG R00047; also called 6-hydroxynicotinate,hydrogen-donor:oxygen oxidoreductase(3-hydroxylating, decarboxylating); not balanced as written (MI:H:3/N:1/R:1|CI:1)
R07510 (rxn15681): 15-cis-Phytoene <=> 4 H+ + 9,9'-Di-cis-zeta-carotene. EC 1.14.99.-; KEGG R07510; not balanced as written (CI:4)
RXN-10663.c (rxn21017): Palmitoyl-ACP + Donor-H2 <=> Acceptor + Palmitoleoyl-ACPs. EC 1.14.99.-; MetaCyc RXN-10663; not balanced as written (CPDFORMERROR)
1-hydroxyneurosporene 3,4-desaturase (rxn21020): O2 + Chloroxanthin + Donor-H2 <=> 2 H2O + Demethylspheroidene + Acceptor. EC 1.14.99.-, 1.14.99.M7; MetaCyc RXN-10666; not balanced as written (CPDFORMERROR)
methoxyneurosporene 3,4-desaturase (rxn21021): O2 + Methoxyneurosporene + Donor-H2 <=> 2 H2O + Spheroidene + Acceptor. EC 1.14.99.-; MetaCyc RXN-10667; not balanced as written (CPDFORMERROR)
RXN-8331.c (rxn22844): 1-18:3-2-18:2-phosphatidylcholine <=> 2 H+ + 1,2-(9Z,12Z,15Z-octadecatrienoyl)-sn-glycero-3-phosphocholine. EC 1.14.99.-; dG'0 2.0 +/- 0.5 kcal/mol (eQuilibrator); MetaCyc RXN-8331; not balanced as written (CI:2)
RXN-8325.c (rxn22845): 1-(9Z,12Z-octadecadienoyl)-2-(9Z,12Z,15Z-octadecatrienoyl)-sn-glycero-3-phosphocholine <=> 2 H+ + 1,2-(9Z,12Z,15Z-octadecatrienoyl)-sn-glycero-3-phosphocholine. EC 1.14.99.-; dG'0 2.0 +/- 0.5 kcal/mol (eQuilibrator); MetaCyc RXN-8325; not balanced as written (CI:2)
RXN-8320.c (rxn22846): 1,2-(9Z-octadecenoyl)-sn-glycero-3-phosphocholine <=> 2 H+ + 1-18:2-2-18:1-phosphatidylcholine. EC 1.14.99.-; dG'0 2.0 +/- 0.5 kcal/mol (eQuilibrator); MetaCyc RXN-8320; not balanced as written (CI:2)
RXN-8327.c (rxn22847): 1,2-(9Z-octadecenoyl)-sn-glycero-3-phosphocholine <=> 2 H+ + 1-(9Z-octadecenoyl)-2-(9Z,12Z-octadecadienoyl)-sn-glycero-3-phosphocholine. EC 1.14.99.-; dG'0 2.0 +/- 0.5 kcal/mol (eQuilibrator); MetaCyc RXN-8327; not balanced as written (CI:2)
RXN-8328.c (rxn22848): 1-18:2-2-18:1-phosphatidylcholine <=> 2 H+ + 1,2-(9Z,12Z-octadecadienoyl)-sn-glycero-3-phosphocholine. EC 1.14.99.-; dG'0 2.0 +/- 0.5 kcal/mol (eQuilibrator); MetaCyc RXN-8328; not balanced as written (CI:2)
RXN-8323.c (rxn22849): 1,2-(9Z,12Z-octadecadienoyl)-sn-glycero-3-phosphocholine <=> 2 H+ + 1-18:3-2-18:2-phosphatidylcholine. EC 1.14.99.-; dG'0 2.0 +/- 0.5 kcal/mol (eQuilibrator); MetaCyc RXN-8323; not balanced as written (CI:2)
RXN-8322.c (rxn22850): 1-(9Z-octadecenoyl)-2-(9Z,12Z-octadecadienoyl)-sn-glycero-3-phosphocholine <=> 2 H+ + 1,2-(9Z,12Z-octadecadienoyl)-sn-glycero-3-phosphocholine. EC 1.14.99.-; dG'0 2.0 +/- 0.5 kcal/mol (eQuilibrator); MetaCyc RXN-8322; not balanced as written (CI:2)
RXN-8329.c (rxn22851): 1,2-(9Z,12Z-octadecadienoyl)-sn-glycero-3-phosphocholine <=> 2 H+ + 1-(9Z,12Z-octadecadienoyl)-2-(9Z,12Z,15Z-octadecatrienoyl)-sn-glycero-3-phosphocholine. EC 1.14.99.-; dG'0 2.0 +/- 0.5 kcal/mol (eQuilibrator); MetaCyc RXN-8329; not balanced as written (CI:2)
RXN-8321.c (rxn22852): 1-18:2-2-18:1-phosphatidylcholine <=> 2 H+ + 1-18:3-2-18:1-phosphatidylcholine. EC 1.14.99.-; dG'0 2.0 +/- 0.5 kcal/mol (eQuilibrator); MetaCyc RXN-8321; not balanced as written (CI:2)
RXN-8330.c (rxn22853): 1-18:3-2-18:1-phosphatidylcholine <=> 2 H+ + 1-18:3-2-18:2-phosphatidylcholine. EC 1.14.99.-; dG'0 2.0 +/- 0.5 kcal/mol (eQuilibrator); MetaCyc RXN-8330; not balanced as written (CI:2)
RXN-8326.c (rxn22854): 1-(9Z-octadecenoyl)-2-(9Z,12Z-octadecadienoyl)-sn-glycero-3-phosphocholine <=> 2 H+ + 1-(9Z-octadecenoyl)-2-(9Z,12Z,15Z-octadecatrienoyl)-sn-glycero-3-phosphocholine. EC 1.14.99.-; dG'0 2.0 +/- 0.5 kcal/mol (eQuilibrator); MetaCyc RXN-8326; not balanced as written (CI:2)
RXN-8324.c (rxn22855): 1-(9Z-octadecenoyl)-2-(9Z,12Z,15Z-octadecatrienoyl)-sn-glycero-3-phosphocholine <=> 2 H+ + 1-(9Z,12Z-octadecadienoyl)-2-(9Z,12Z,15Z-octadecatrienoyl)-sn-glycero-3-phosphocholine. EC 1.14.99.-; dG'0 2.0 +/- 0.5 kcal/mol (eQuilibrator); MetaCyc RXN-8324; not balanced as written (CI:2)
RXN-8360.c (rxn22856): 1-Hexadecanoyl-2-(9Z-octadecenoyl)-sn-glycero-3-phosphocholine <=> 2 H+ + 1-16:0-2-18:2-phosphatidylcholine. EC 1.14.99.-; dG'0 2.0 +/- 0.5 kcal/mol (eQuilibrator); MetaCyc RXN-8360; not balanced as written (CI:2)
RXN-1725.c (rxn23722): 1-18:1-2-16:0-phosphatidylglycerol <=> 2 H+ + 1-(9Z-octadecenoyl)-2-(3E-hexadecenoyl)-sn-glycero-3-phospho-(1'-sn-glycerol). EC 1.14.99.-; dG'0 2.0 +/- 0.5 kcal/mol (eQuilibrator); MetaCyc RXN-1725; not balanced as written (CI:2)
RXN-1725.d (rxn23723): 1-18:1-2-16:0-phosphatidylglycerol <=> 2 H+ + 1-(9Z-octadecenoyl)-2-(3E-hexadecenoyl)-sn-glycero-3-phospho-(1'-sn-glycerol). EC 1.14.99.-; dG'0 2.0 +/- 0.5 kcal/mol (eQuilibrator); MetaCyc RXN-1725; not balanced as written (CI:2); obsolete duplicate of rxn23722
RXN-1726.c (rxn23724): 1-(9Z-octadecenoyl)-2-(3E-hexadecenoyl)-sn-glycero-3-phospho-(1'-sn-glycerol) <=> 2 H+ + 1-(9Z,12Z-octadecadienoyl)-2-(3E-hexadecenoyl)-sn-glycero-3-phospho-(1'-sn-glycerol). EC 1.14.99.-; dG'0 2.0 +/- 0.5 kcal/mol (eQuilibrator); MetaCyc RXN-1726; not balanced as written (CI:2)
RXN-1726.d (rxn23725): 1-(9Z-octadecenoyl)-2-(3E-hexadecenoyl)-sn-glycero-3-phospho-(1'-sn-glycerol) <=> 2 H+ + 1-(9Z,12Z-octadecadienoyl)-2-(3E-hexadecenoyl)-sn-glycero-3-phospho-(1'-sn-glycerol). EC 1.14.99.-; dG'0 2.0 +/- 0.5 kcal/mol (eQuilibrator); MetaCyc RXN-1726; not balanced as written (CI:2); obsolete duplicate of rxn23724
RXN-1727.c (rxn23726): 1-(9Z,12Z-octadecadienoyl)-2-(3E-hexadecenoyl)-sn-glycero-3-phospho-(1'-sn-glycerol) <=> 2 H+ + 1-(9Z,12Z,15Z-octadecatrienoyl)-2-(3E-hexadecenoyl)-sn-glycero-3-phospho-(1'-sn-glycerol). EC 1.14.99.-; dG'0 2.0 +/- 0.5 kcal/mol (eQuilibrator); MetaCyc RXN-1727; not balanced as written (CI:2)
RXN-1727.d (rxn23727): 1-(9Z,12Z-octadecadienoyl)-2-(3E-hexadecenoyl)-sn-glycero-3-phospho-(1'-sn-glycerol) <=> 2 H+ + 1-(9Z,12Z,15Z-octadecatrienoyl)-2-(3E-hexadecenoyl)-sn-glycero-3-phospho-(1'-sn-glycerol). EC 1.14.99.-; dG'0 2.0 +/- 0.5 kcal/mol (eQuilibrator); MetaCyc RXN-1727; not balanced as written (CI:2); obsolete duplicate of rxn23726
RXN-1728.c (rxn23728): 1-(9Z-octadecenoyl)-2-hexadecanoyl-3-O-beta-D-galactosyl-sn-glycerol <=> 2 H+ + 1-(9Z-octadecenoyl)-2-(7Z-hexadecenoyl)-3-O-beta-D-galactosyl-sn-glycerol,. EC 1.14.99.-; dG'0 2.0 +/- 0.5 kcal/mol (eQuilibrator); MetaCyc RXN-1728; not balanced as written (CI:2)
RXN-1728.d (rxn23729): 1-(9Z-octadecenoyl)-2-hexadecanoyl-3-O-beta-D-galactosyl-sn-glycerol <=> 2 H+ + 1-(9Z-octadecenoyl)-2-(7Z-hexadecenoyl)-3-O-beta-D-galactosyl-sn-glycerol,. EC 1.14.99.-; dG'0 2.0 +/- 0.5 kcal/mol (eQuilibrator); MetaCyc RXN-1728; not balanced as written (CI:2); obsolete duplicate of rxn23728
RXN-7883.c (rxn24496): 2 O2 + beta-Carotene => 2 beta-Ionone + 4,9-dimethyldodeca-2,4,6,8,10-pentaene-1,12-dial. EC 1.14.99.-; MetaCyc RXN-7883
RXN-7884.c (rxn24497): 2 O2 + Lutein => 3-hydroxy-9-apo-delta-caroten-9-one + 3-hydroxy-9-apo-beta-caroten-9-one + 4,9-dimethyldodeca-2,4,6,8,10-pentaene-1,12-dial. EC 1.14.99.-; MetaCyc RXN-7884
RXN-7885.c (rxn24498): 2 O2 + Zeaxanthin => 2 3-hydroxy-9-apo-beta-caroten-9-one + 4,9-dimethyldodeca-2,4,6,8,10-pentaene-1,12-dial. EC 1.14.99.-; MetaCyc RXN-7885; Rhea 26393, 26394, 26395, 26396
RXN-7886.c (rxn24499): 2 O2 + Violaxanthin => 4,9-dimethyldodeca-2,4,6,8,10-pentaene-1,12-dial + 2 5,6-epoxy-3-hydroxy-9-apo-beta-caroten-9-one. EC 1.14.99.-; MetaCyc RXN-7886
RXN-7891.c (rxn24500): O2 + 9-cis-Violaxanthin => 5,6-epoxy-3-hydroxy-12'-apo-beta-caroten-12'-al + 5,6-epoxy-3-hydroxy-9-apo-beta-caroten-9-one. EC 1.14.99.-; MetaCyc RXN-7891
RXN-7892.c (rxn24501): O2 + 5,6-epoxy-3-hydroxy-12'-apo-beta-caroten-12'-al => 4,9-dimethyldodeca-2,4,6,8,10-pentaene-1,12-dial + 5,6-epoxy-3-hydroxy-9-apo-beta-caroten-9-one. EC 1.14.99.-; MetaCyc RXN-7892
RXN-7893.c (rxn24502): O2 + 9'-cis-Neoxanthin => 5,6-epoxy-3-hydroxy-12'-apo-beta-caroten-12'-al + (3S,5R,6R)-3,5-dihydroxy-6,7-didehydro-5,6-dihydro-9-apo-beta-caroten-9-one. EC 1.14.99.-; MetaCyc RXN-7893
RXN-7894.c (rxn24503): O2 + 9'-cis-Neoxanthin => 3,5-dihydroxy-6,7-didehydro-12'-apo-beta-caroten-12'-al + 5,6-epoxy-3-hydroxy-9-apo-beta-caroten-9-one. EC 1.14.99.-; MetaCyc RXN-7894
RXN-7895.c (rxn24504): O2 + 3,5-dihydroxy-6,7-didehydro-12'-apo-beta-caroten-12'-al => (3S,5R,6R)-3,5-dihydroxy-6,7-didehydro-5,6-dihydro-9-apo-beta-caroten-9-one + 4,9-dimethyldodeca-2,4,6,8,10-pentaene-1,12-dial. EC 1.14.99.-; MetaCyc RXN-7895
RXN-7897.c (rxn24505): O2 + all-trans-8'-Apo-beta-carotenal => beta-Ionone + (2E,4E,6E,8E,10E,12E)-2,6,11-trimethyltetradeca-2,4,6,8,10,12-hexaenedial. EC 1.14.99.-; MetaCyc RXN-7897
epsilon,epsilon-carotene-3-diol hydroxylase (rxn24573): O2 + epsilon,epsilon-carotene-3-diol + Donor-H2 <=> H2O + Lactucaxanthin + Acceptor. EC 1.14.99.-; MetaCyc RXN-8029; not balanced as written (CPDFORMERROR)
epsilon-carotene hydroxylase (rxn24575): O2 + epsilon-Carotene + Donor-H2 <=> H2O + Acceptor + epsilon,epsilon-carotene-3-diol. EC 1.14.99.-; MetaCyc RXN-8030; not balanced as written (CPDFORMERROR)
AdKeto1 (rxn24669): O2 + beta-Carotene + Donor-H2 <=> H2O + 2 H+ + Echinenone + Acceptor. EC 1.14.99.-; MetaCyc RXN-8184; not balanced as written (CPDFORMERROR)
RXN-8185.c (rxn24670): O2 + Echinenone + Donor-H2 <=> H2O + 2 H+ + Canthaxanthin + Acceptor. EC 1.14.99.-; MetaCyc RXN-8185; not balanced as written (CPDFORMERROR)
RXN-8186.c (rxn24671): O2 + Canthaxanthin + Donor-H2 <=> H2O + Adonirubin + Acceptor. EC 1.14.99.-; MetaCyc RXN-8186; not balanced as written (CPDFORMERROR)
RXN-8187.c (rxn24672): O2 + Adonirubin + Donor-H2 <=> H2O + Acceptor + 3,3'-dihydroxy-4,4'-diketo-beta,beta-carotene. EC 1.14.99.-; MetaCyc RXN-8187; not balanced as written (CPDFORMERROR)
RXN-8189.c (rxn24673): O2 + Zeaxanthin + Donor-H2 <=> H2O + 2 H+ + Adonixanthin + Acceptor. EC 1.14.99.-; MetaCyc RXN-8189; not balanced as written (CPDFORMERROR)
RXN-8190.c (rxn24674): O2 + Adonixanthin + Donor-H2 <=> H2O + 2 H+ + Acceptor + 3,3'-dihydroxy-4,4'-diketo-beta,beta-carotene. EC 1.14.99.-; MetaCyc RXN-8190; not balanced as written (CPDFORMERROR)
RXN-8215.c (rxn24698): O2 + 3-hydroxy-4-keto-beta,beta-carotene + Donor-H2 <=> H2O + 2 H+ + Adonirubin + Acceptor. EC 1.14.99.-; MetaCyc RXN-8215; not balanced as written (CPDFORMERROR)
RXN-8217.c (rxn24699): O2 + Torulene + Donor-H2 <=> H2O + 2 H+ + Acceptor + 4-ketotorulene. EC 1.14.99.-; MetaCyc RXN-8217; not balanced as written (CPDFORMERROR)
RXN-8218.c (rxn24700): O2 + 4-ketotorulene + Donor-H2 <=> H2O + Acceptor + 3-hydroxy-3'-4'-didehydro-beta,psi-caroten-4-one. EC 1.14.99.-; MetaCyc RXN-8218; not balanced as written (CPDFORMERROR)
RXN-8294.c (rxn24761): 1-(9Z-octadecenoyl)-2-hexadecanoyl-3-O-beta-D-galactosyl-sn-glycerol <=> 2 H+ + 1-(9Z,12Z-octadecadienoyl)-2-hexadecanoyl-3-O-beta-D-galactosyl-sn-glycerol. EC 1.14.99.-; dG'0 2.0 +/- 0.5 kcal/mol (eQuilibrator); MetaCyc RXN-8294; not balanced as written (CI:2)
RXN-8294.d (rxn24762): 1-(9Z-octadecenoyl)-2-hexadecanoyl-3-O-beta-D-galactosyl-sn-glycerol <=> 2 H+ + 1-(9Z,12Z-octadecadienoyl)-2-hexadecanoyl-3-O-beta-D-galactosyl-sn-glycerol. EC 1.14.99.-; dG'0 2.0 +/- 0.5 kcal/mol (eQuilibrator); MetaCyc RXN-8294; not balanced as written (CI:2); obsolete duplicate of rxn24761
RXN-8295.c (rxn24763): 1-(9Z,12Z-octadecadienoyl)-2-hexadecanoyl-3-O-beta-D-galactosyl-sn-glycerol <=> 2 H+ + 1-(9Z,12Z,15Z-octadecatrienoyl)-2-hexadecanoyl-3-O-beta-D-galactosyl-sn-glycerol. EC 1.14.99.-; dG'0 2.0 +/- 0.5 kcal/mol (eQuilibrator); MetaCyc RXN-8295; not balanced as written (CI:2)
RXN-8295.d (rxn24764): 1-(9Z,12Z-octadecadienoyl)-2-hexadecanoyl-3-O-beta-D-galactosyl-sn-glycerol <=> 2 H+ + 1-(9Z,12Z,15Z-octadecatrienoyl)-2-hexadecanoyl-3-O-beta-D-galactosyl-sn-glycerol. EC 1.14.99.-; dG'0 2.0 +/- 0.5 kcal/mol (eQuilibrator); MetaCyc RXN-8295; not balanced as written (CI:2); obsolete duplicate of rxn24763, rxn32829
RXN-8296.c (rxn24765): 1-(9Z-octadecenoyl)-2-(7Z-hexadecenoyl)-3-O-beta-D-galactosyl-sn-glycerol, <=> 2 H+ + 1-(9Z,12Z-octadecadienoyl)-2-(7Z-hexadecenoyl)-3-O-beta-D-galactosyl-sn-glycerol. EC 1.14.99.-; dG'0 2.0 +/- 0.5 kcal/mol (eQuilibrator); MetaCyc RXN-8296; not balanced as written (CI:2)
RXN-8296.d (rxn24766): 1-(9Z-octadecenoyl)-2-(7Z-hexadecenoyl)-3-O-beta-D-galactosyl-sn-glycerol, <=> 2 H+ + 1-(9Z,12Z-octadecadienoyl)-2-(7Z-hexadecenoyl)-3-O-beta-D-galactosyl-sn-glycerol. EC 1.14.99.-; dG'0 2.0 +/- 0.5 kcal/mol (eQuilibrator); MetaCyc RXN-8296; not balanced as written (CI:2); obsolete duplicate of rxn24765
RXN-8297.c (rxn24767): 1-(9Z,12Z-octadecadienoyl)-2-(7Z-hexadecenoyl)-3-O-beta-D-galactosyl-sn-glycerol <=> 2 H+ + 1-(9Z,12Z,15Z-octadecatrienoyl)-2-(7Z-hexadecenoyl)-3-O-beta-D-galactosyl-sn-glycerol. EC 1.14.99.-; dG'0 2.0 +/- 0.5 kcal/mol (eQuilibrator); MetaCyc RXN-8297; not balanced as written (CI:2)
RXN-8297.d (rxn24768): 1-(9Z,12Z-octadecadienoyl)-2-(7Z-hexadecenoyl)-3-O-beta-D-galactosyl-sn-glycerol <=> 2 H+ + 1-(9Z,12Z,15Z-octadecatrienoyl)-2-(7Z-hexadecenoyl)-3-O-beta-D-galactosyl-sn-glycerol. EC 1.14.99.-; dG'0 2.0 +/- 0.5 kcal/mol (eQuilibrator); MetaCyc RXN-8297; not balanced as written (CI:2); obsolete duplicate of rxn24767, rxn33759
RXN-8298.c (rxn24769): 1-(9Z-octadecenoyl)-2-(7Z,10Z-hexadecadienoyl)-3-O-beta-D-galactosyl-sn-glycerol <=> 2 H+ + 1-(9Z,12Z-octadecadienoyl)-2-(7Z,10Z-hexadecadienoyl)-3-O-beta-D-galactosyl-sn-glycerol. EC 1.14.99.-; dG'0 2.0 +/- 0.5 kcal/mol (eQuilibrator); MetaCyc RXN-8298; not balanced as written (CI:2)
RXN-8298.d (rxn24770): 1-(9Z-octadecenoyl)-2-(7Z,10Z-hexadecadienoyl)-3-O-beta-D-galactosyl-sn-glycerol <=> 2 H+ + 1-(9Z,12Z-octadecadienoyl)-2-(7Z,10Z-hexadecadienoyl)-3-O-beta-D-galactosyl-sn-glycerol. EC 1.14.99.-; dG'0 2.0 +/- 0.5 kcal/mol (eQuilibrator); MetaCyc RXN-8298; not balanced as written (CI:2); obsolete duplicate of rxn24769
RXN-8299.c (rxn24771): 1-(9Z,12Z-octadecadienoyl)-2-(7Z,10Z-hexadecadienoyl)-3-O-beta-D-galactosyl-sn-glycerol <=> 2 H+ + 1-(9Z,12Z,15Z-octadecatrienoyl)-2-(7Z,10Z-hexadecadienoyl)-3-O-beta-D-galactosyl-sn-glycerol. EC 1.14.99.-; dG'0 2.0 +/- 0.5 kcal/mol (eQuilibrator); MetaCyc RXN-8299; not balanced as written (CI:2)
RXN-8299.d (rxn24772): 1-(9Z,12Z-octadecadienoyl)-2-(7Z,10Z-hexadecadienoyl)-3-O-beta-D-galactosyl-sn-glycerol <=> 2 H+ + 1-(9Z,12Z,15Z-octadecatrienoyl)-2-(7Z,10Z-hexadecadienoyl)-3-O-beta-D-galactosyl-sn-glycerol. EC 1.14.99.-; dG'0 2.0 +/- 0.5 kcal/mol (eQuilibrator); MetaCyc RXN-8299; not balanced as written (CI:2); obsolete duplicate of rxn24771, rxn33283
RXN-8300.c (rxn24773): 1-(9Z-octadecenoyl)-2-(7Z,10Z,13Z-hexadecatrienoyl)-3-O-beta-D-galactosyl-sn-glycerol <=> 2 H+ + 1-(9Z,12Z-octadecadienoyl)-2-(7Z,10Z,13Z-hexadecatrienoyl)-3-O-beta-D-galactosyl-sn-glycerol. EC 1.14.99.-; dG'0 2.0 +/- 0.5 kcal/mol (eQuilibrator); MetaCyc RXN-8300; not balanced as written (CI:2)
RXN-8300.d (rxn24774): 1-(9Z-octadecenoyl)-2-(7Z,10Z,13Z-hexadecatrienoyl)-3-O-beta-D-galactosyl-sn-glycerol <=> 2 H+ + 1-(9Z,12Z-octadecadienoyl)-2-(7Z,10Z,13Z-hexadecatrienoyl)-3-O-beta-D-galactosyl-sn-glycerol. EC 1.14.99.-; dG'0 2.0 +/- 0.5 kcal/mol (eQuilibrator); MetaCyc RXN-8300; not balanced as written (CI:2); obsolete duplicate of rxn24773
RXN-8301.c (rxn24775): 1-(9Z,12Z-octadecadienoyl)-2-(7Z,10Z,13Z-hexadecatrienoyl)-3-O-beta-D-galactosyl-sn-glycerol <=> 2 H+ + 1-(9Z,12Z,15Z-octadecatrienoyl)-2-(7Z,10Z,13Z-hexadecatrienoyl)-3-O-beta-D-galactosyl-sn-glycerol. EC 1.14.99.-; dG'0 2.0 +/- 0.5 kcal/mol (eQuilibrator); MetaCyc RXN-8301; not balanced as written (CI:2)
RXN-8301.d (rxn24776): 1-(9Z,12Z-octadecadienoyl)-2-(7Z,10Z,13Z-hexadecatrienoyl)-3-O-beta-D-galactosyl-sn-glycerol <=> 2 H+ + 1-(9Z,12Z,15Z-octadecatrienoyl)-2-(7Z,10Z,13Z-hexadecatrienoyl)-3-O-beta-D-galactosyl-sn-glycerol. EC 1.14.99.-; dG'0 2.0 +/- 0.5 kcal/mol (eQuilibrator); MetaCyc RXN-8301; not balanced as written (CI:2); obsolete duplicate of rxn24775, rxn32342
RXN-8302.c (rxn24777): 1-(9Z-octadecenoyl)-2-(7Z-hexadecenoyl)-3-O-beta-D-galactosyl-sn-glycerol, <=> 2 H+ + 1-(9Z-octadecenoyl)-2-(7Z,10Z-hexadecadienoyl)-3-O-beta-D-galactosyl-sn-glycerol. EC 1.14.99.-; dG'0 2.0 +/- 0.5 kcal/mol (eQuilibrator); MetaCyc RXN-8302; not balanced as written (CI:2)
RXN-8302.d (rxn24778): 1-(9Z-octadecenoyl)-2-(7Z-hexadecenoyl)-3-O-beta-D-galactosyl-sn-glycerol, <=> 2 H+ + 1-(9Z-octadecenoyl)-2-(7Z,10Z-hexadecadienoyl)-3-O-beta-D-galactosyl-sn-glycerol. EC 1.14.99.-; dG'0 2.0 +/- 0.5 kcal/mol (eQuilibrator); MetaCyc RXN-8302; not balanced as written (CI:2); obsolete duplicate of rxn24777
RXN-8303.c (rxn24779): 1-(9Z-octadecenoyl)-2-(7Z,10Z-hexadecadienoyl)-3-O-beta-D-galactosyl-sn-glycerol <=> 2 H+ + 1-(9Z-octadecenoyl)-2-(7Z,10Z,13Z-hexadecatrienoyl)-3-O-beta-D-galactosyl-sn-glycerol. EC 1.14.99.-; dG'0 2.0 +/- 0.5 kcal/mol (eQuilibrator); MetaCyc RXN-8303; not balanced as written (CI:2)
RXN-8303.d (rxn24780): 1-(9Z-octadecenoyl)-2-(7Z,10Z-hexadecadienoyl)-3-O-beta-D-galactosyl-sn-glycerol <=> 2 H+ + 1-(9Z-octadecenoyl)-2-(7Z,10Z,13Z-hexadecatrienoyl)-3-O-beta-D-galactosyl-sn-glycerol. EC 1.14.99.-; dG'0 2.0 +/- 0.5 kcal/mol (eQuilibrator); MetaCyc RXN-8303; not balanced as written (CI:2); obsolete duplicate of rxn24779, rxn31813
RXN-8304.c (rxn24781): 1-(9Z,12Z-octadecadienoyl)-2-hexadecanoyl-3-O-beta-D-galactosyl-sn-glycerol <=> 2 H+ + 1-(9Z,12Z-octadecadienoyl)-2-(7Z-hexadecenoyl)-3-O-beta-D-galactosyl-sn-glycerol. EC 1.14.99.-; dG'0 2.0 +/- 0.5 kcal/mol (eQuilibrator); MetaCyc RXN-8304; not balanced as written (CI:2)
RXN-8304.d (rxn24782): 1-(9Z,12Z-octadecadienoyl)-2-hexadecanoyl-3-O-beta-D-galactosyl-sn-glycerol <=> 2 H+ + 1-(9Z,12Z-octadecadienoyl)-2-(7Z-hexadecenoyl)-3-O-beta-D-galactosyl-sn-glycerol. EC 1.14.99.-; dG'0 2.0 +/- 0.5 kcal/mol (eQuilibrator); MetaCyc RXN-8304; not balanced as written (CI:2); obsolete duplicate of rxn24781
RXN-8305.c (rxn24783): 1-(9Z,12Z-octadecadienoyl)-2-(7Z-hexadecenoyl)-3-O-beta-D-galactosyl-sn-glycerol <=> 2 H+ + 1-(9Z,12Z-octadecadienoyl)-2-(7Z,10Z-hexadecadienoyl)-3-O-beta-D-galactosyl-sn-glycerol. EC 1.14.99.-; dG'0 2.0 +/- 0.5 kcal/mol (eQuilibrator); MetaCyc RXN-8305; not balanced as written (CI:2)
RXN-8305.d (rxn24784): 1-(9Z,12Z-octadecadienoyl)-2-(7Z-hexadecenoyl)-3-O-beta-D-galactosyl-sn-glycerol <=> 2 H+ + 1-(9Z,12Z-octadecadienoyl)-2-(7Z,10Z-hexadecadienoyl)-3-O-beta-D-galactosyl-sn-glycerol. EC 1.14.99.-; dG'0 2.0 +/- 0.5 kcal/mol (eQuilibrator); MetaCyc RXN-8305; not balanced as written (CI:2); obsolete duplicate of rxn24783
RXN-8306.c (rxn24785): 1-(9Z,12Z-octadecadienoyl)-2-(7Z,10Z-hexadecadienoyl)-3-O-beta-D-galactosyl-sn-glycerol <=> 2 H+ + 1-(9Z,12Z-octadecadienoyl)-2-(7Z,10Z,13Z-hexadecatrienoyl)-3-O-beta-D-galactosyl-sn-glycerol. EC 1.14.99.-; dG'0 2.0 +/- 0.5 kcal/mol (eQuilibrator); MetaCyc RXN-8306; not balanced as written (CI:2)
RXN-8306.d (rxn24786): 1-(9Z,12Z-octadecadienoyl)-2-(7Z,10Z-hexadecadienoyl)-3-O-beta-D-galactosyl-sn-glycerol <=> 2 H+ + 1-(9Z,12Z-octadecadienoyl)-2-(7Z,10Z,13Z-hexadecatrienoyl)-3-O-beta-D-galactosyl-sn-glycerol. EC 1.14.99.-; dG'0 2.0 +/- 0.5 kcal/mol (eQuilibrator); MetaCyc RXN-8306; not balanced as written (CI:2); obsolete duplicate of rxn24785, rxn32341
RXN-8307.c (rxn24787): 1-(9Z,12Z,15Z-octadecatrienoyl)-2-hexadecanoyl-3-O-beta-D-galactosyl-sn-glycerol <=> 2 H+ + 1-(9Z,12Z,15Z-octadecatrienoyl)-2-(7Z-hexadecenoyl)-3-O-beta-D-galactosyl-sn-glycerol. EC 1.14.99.-; dG'0 2.0 +/- 0.5 kcal/mol (eQuilibrator); MetaCyc RXN-8307; not balanced as written (CI:2)
RXN-8307.d (rxn24788): 1-(9Z,12Z,15Z-octadecatrienoyl)-2-hexadecanoyl-3-O-beta-D-galactosyl-sn-glycerol <=> 2 H+ + 1-(9Z,12Z,15Z-octadecatrienoyl)-2-(7Z-hexadecenoyl)-3-O-beta-D-galactosyl-sn-glycerol. EC 1.14.99.-; dG'0 2.0 +/- 0.5 kcal/mol (eQuilibrator); MetaCyc RXN-8307; not balanced as written (CI:2); obsolete duplicate of rxn24787
RXN-8308.c (rxn24789): 1-(9Z,12Z,15Z-octadecatrienoyl)-2-(7Z-hexadecenoyl)-3-O-beta-D-galactosyl-sn-glycerol <=> 2 H+ + 1-(9Z,12Z,15Z-octadecatrienoyl)-2-(7Z,10Z-hexadecadienoyl)-3-O-beta-D-galactosyl-sn-glycerol. EC 1.14.99.-; dG'0 2.0 +/- 0.5 kcal/mol (eQuilibrator); MetaCyc RXN-8308; not balanced as written (CI:2)
RXN-8308.d (rxn24790): 1-(9Z,12Z,15Z-octadecatrienoyl)-2-(7Z-hexadecenoyl)-3-O-beta-D-galactosyl-sn-glycerol <=> 2 H+ + 1-(9Z,12Z,15Z-octadecatrienoyl)-2-(7Z,10Z-hexadecadienoyl)-3-O-beta-D-galactosyl-sn-glycerol. EC 1.14.99.-; dG'0 2.0 +/- 0.5 kcal/mol (eQuilibrator); MetaCyc RXN-8308; not balanced as written (CI:2); obsolete duplicate of rxn24789
RXN-8309.c (rxn24791): 1-(9Z,12Z,15Z-octadecatrienoyl)-2-(7Z,10Z-hexadecadienoyl)-3-O-beta-D-galactosyl-sn-glycerol <=> 2 H+ + 1-(9Z,12Z,15Z-octadecatrienoyl)-2-(7Z,10Z,13Z-hexadecatrienoyl)-3-O-beta-D-galactosyl-sn-glycerol. EC 1.14.99.-; dG'0 2.0 +/- 0.5 kcal/mol (eQuilibrator); MetaCyc RXN-8309; not balanced as written (CI:2)
RXN-8309.d (rxn24792): 1-(9Z,12Z,15Z-octadecatrienoyl)-2-(7Z,10Z-hexadecadienoyl)-3-O-beta-D-galactosyl-sn-glycerol <=> 2 H+ + 1-(9Z,12Z,15Z-octadecatrienoyl)-2-(7Z,10Z,13Z-hexadecatrienoyl)-3-O-beta-D-galactosyl-sn-glycerol. EC 1.14.99.-; dG'0 2.0 +/- 0.5 kcal/mol (eQuilibrator); MetaCyc RXN-8309; not balanced as written (CI:2); obsolete duplicate of rxn24791, rxn32950
RXN-8310.c (rxn24793): 1,2-(9Z,12Z-octadecadienoyl)-3-O-[alpha-D-galactosyl-(1->6)-O-beta-D-galactosyl]-sn-glycerol <=> 2 H+ + 1-18:3-2-18:2-digalactosyldiacylglycerol. EC 1.14.99.-; dG'0 2.0 +/- 0.5 kcal/mol (eQuilibrator); MetaCyc RXN-8310; not balanced as written (CI:2)
RXN-8310.d (rxn24794): 1,2-(9Z,12Z-octadecadienoyl)-3-O-[alpha-D-galactosyl-(1->6)-O-beta-D-galactosyl]-sn-glycerol <=> 2 H+ + 1-18:3-2-18:2-digalactosyldiacylglycerol. EC 1.14.99.-; dG'0 2.0 +/- 0.5 kcal/mol (eQuilibrator); MetaCyc RXN-8310; not balanced as written (CI:2); obsolete duplicate of rxn24793
RXN-8311.c (rxn24795): 1-18:3-2-18:2-digalactosyldiacylglycerol <=> 2 H+ + 1,2-(9Z,12Z,15Z-octadecatrienoyl)-3-O-[alpha-D-galactosyl-(1->6)-O-beta-D-galactosyl]-sn-glycerol. EC 1.14.99.-; dG'0 2.0 +/- 0.5 kcal/mol (eQuilibrator); MetaCyc RXN-8311; not balanced as written (CI:2)
RXN-8311.d (rxn24796): 1-18:3-2-18:2-digalactosyldiacylglycerol <=> 2 H+ + 1,2-(9Z,12Z,15Z-octadecatrienoyl)-3-O-[alpha-D-galactosyl-(1->6)-O-beta-D-galactosyl]-sn-glycerol. EC 1.14.99.-; dG'0 2.0 +/- 0.5 kcal/mol (eQuilibrator); MetaCyc RXN-8311; not balanced as written (CI:2); obsolete duplicate of rxn24795
RXN-8313.c (rxn24797): 1,2-(9Z,12Z-octadecadienoyl)-3-O-[alpha-D-galactosyl-(1->6)-O-beta-D-galactosyl]-sn-glycerol <=> 2 H+ + 1-(9Z,12Z-octadecenoyl)-2-(9Z,12Z,15Z-octadecatrienoyl)-3-O-[alpha-D-galactosyl-(1->6)-O-beta-D-galactosyl]-sn-glycerol. EC 1.14.99.-; dG'0 2.0 +/- 0.5 kcal/mol (eQuilibrator); MetaCyc RXN-8313; not balanced as written (CI:2)
RXN-8313.d (rxn24798): 1,2-(9Z,12Z-octadecadienoyl)-3-O-[alpha-D-galactosyl-(1->6)-O-beta-D-galactosyl]-sn-glycerol <=> 2 H+ + 1-(9Z,12Z-octadecenoyl)-2-(9Z,12Z,15Z-octadecatrienoyl)-3-O-[alpha-D-galactosyl-(1->6)-O-beta-D-galactosyl]-sn-glycerol. EC 1.14.99.-; dG'0 2.0 +/- 0.5 kcal/mol (eQuilibrator); MetaCyc RXN-8313; not balanced as written (CI:2); obsolete duplicate of rxn24797
RXN-8314.c (rxn24799): 1-(9Z,12Z-octadecenoyl)-2-(9Z,12Z,15Z-octadecatrienoyl)-3-O-[alpha-D-galactosyl-(1->6)-O-beta-D-galactosyl]-sn-glycerol <=> 2 H+ + 1,2-(9Z,12Z,15Z-octadecatrienoyl)-3-O-[alpha-D-galactosyl-(1->6)-O-beta-D-galactosyl]-sn-glycerol. EC 1.14.99.-; dG'0 2.0 +/- 0.5 kcal/mol (eQuilibrator); MetaCyc RXN-8314; not balanced as written (CI:2)
RXN-8314.d (rxn24800): 1-(9Z,12Z-octadecenoyl)-2-(9Z,12Z,15Z-octadecatrienoyl)-3-O-[alpha-D-galactosyl-(1->6)-O-beta-D-galactosyl]-sn-glycerol <=> 2 H+ + 1,2-(9Z,12Z,15Z-octadecatrienoyl)-3-O-[alpha-D-galactosyl-(1->6)-O-beta-D-galactosyl]-sn-glycerol. EC 1.14.99.-; dG'0 2.0 +/- 0.5 kcal/mol (eQuilibrator); MetaCyc RXN-8314; not balanced as written (CI:2); obsolete duplicate of rxn24799
RXN-8316.c (rxn24801): 1-18:1-2-16:0-phosphatidylglycerol <=> 2 H+ + 1-(9Z,12Z-octadecadienoyl)-2-hexadecanoyl-sn-glycero-3-phospho-(1'-sn-glycerol). EC 1.14.99.-; dG'0 2.0 +/- 0.5 kcal/mol (eQuilibrator); MetaCyc RXN-8316; not balanced as written (CI:2)
RXN-8316.d (rxn24802): 1-18:1-2-16:0-phosphatidylglycerol <=> 2 H+ + 1-(9Z,12Z-octadecadienoyl)-2-hexadecanoyl-sn-glycero-3-phospho-(1'-sn-glycerol). EC 1.14.99.-; dG'0 2.0 +/- 0.5 kcal/mol (eQuilibrator); MetaCyc RXN-8316; not balanced as written (CI:2); obsolete duplicate of rxn24801
RXN-8317.c (rxn24803): 1-(9Z,12Z-octadecadienoyl)-2-hexadecanoyl-sn-glycero-3-phospho-(1'-sn-glycerol) <=> 2 H+ + 1-(9Z,12Z,15Z-octadecatrienoyl)-2-hexadecanoyl-sn-glycero-3-phospho-(1'-sn-glycerol). EC 1.14.99.-; dG'0 2.0 +/- 0.5 kcal/mol (eQuilibrator); MetaCyc RXN-8317; not balanced as written (CI:2)
RXN-8317.d (rxn24804): 1-(9Z,12Z-octadecadienoyl)-2-hexadecanoyl-sn-glycero-3-phospho-(1'-sn-glycerol) <=> 2 H+ + 1-(9Z,12Z,15Z-octadecatrienoyl)-2-hexadecanoyl-sn-glycero-3-phospho-(1'-sn-glycerol). EC 1.14.99.-; dG'0 2.0 +/- 0.5 kcal/mol (eQuilibrator); MetaCyc RXN-8317; not balanced as written (CI:2); obsolete duplicate of rxn24803